Acvr1c+Tgfbr2
Organism: Mus musculus

Ligands in cell-cell communication lists:
Tgfb1 (Transforming growth factor beta-1 proprotein): listed by CellChatDB v2, LIANA mouse consensus; TGFb signalling; secreted signaling; PMID 27449815
Tgfb2 (Transforming growth factor beta-2 proprotein): listed by CellChatDB v2, LIANA mouse consensus; TGFb signalling; secreted signaling; PMID 27449815
Tgfb3 (Transforming growth factor beta-3 proprotein): listed by CellChatDB v2, LIANA mouse consensus; TGFb signalling; secreted signaling; PMID 27449815